Glutathione
Gobiocypris rarus, Comparative Toxicogenomics Database, MeSH D005978

Effects on cell and tissue processes:
- [bisphenol A affects glutathione metabolic process] which results in increased abundance of Glutathione, in Testis (PMID 28030787)
